Possible Homo sapiens genes, matched automatically to the figure's text: TH, TUB, HP, CYRIA, ABCA2, BED, ARC, LAP, ABCG2, EMB, VIT, MYOF, PC

Caption: Combined metabolomics and metagenomics analysis of the ABC transporter pathway under different treatments
Paper: Metabolomic and metagenomic analyses elucidate the role of intercropping in mitigating continuous cropping challenges in tobacco. Ming Liu, et al. Front Plant Sci. 2024;15(NA). PMC11700734, F11
Pathway figure: Metabolomic and metagenomic analyses elucidate the role of intercropping in mitigating continuous cropping challenges in tobacco
